NR1I2 (Pregnane x receptor, PXR) activation leading to hepatic steatosis
Homo sapiens pathway, WikiPathways WP5735
Classified as: liver disease pathway; fatty liver disease; hepatocyte

Molecular Adverse Outcome Pathway for AOP 60, "NR1I2 (Pregnane X Receptor, PXR) activation leading to hepatic steatosis". Key Event nodes and the relationships between them are from AOP-Wiki RDF 97191db (2026-08-01); the green pathway nodes are the molecular pathways mapped to each Key Event and approved in the molAOP Builder (snapshot 2026-08-13).

Interactions (the order is not curated; it follows the arrows of the diagram):
1. KE245: Activation, PXR/SXR is linked to [Pregnane X receptor pathway]
2. KE245: Activation, PXR/SXR -> KE471: Inhibition, FoxA2
3. KE245: Activation, PXR/SXR -> KE462: Up Regulation, SCD-1
4. KE245: Activation, PXR/SXR -> KE54: Up Regulation, CD36
5. KE471: Inhibition, FoxA2 is linked to [FOXA2 pathway]
6. KE471: Inhibition, FoxA2 -> KE474: Down Regulation, HMGCS2
7. KE471: Inhibition, FoxA2 -> KE472: Down Regulation, CPT1A
8. KE474: Down Regulation, HMGCS2 is linked to [Cholesterol metabolism with Bloch and Kandutsch- Russell pathways]
9. KE474: Down Regulation, HMGCS2 -> KE477: Decreased, Ketogenesis
10. KE477: Decreased, Ketogenesis -> KE327: Accumulation, Fatty acid
11. KE327: Accumulation, Fatty acid is linked to [Fatty acid beta-oxidation]
12. KE327: Accumulation, Fatty acid is linked to [Fatty acid biosynthesis]
13. KE327: Accumulation, Fatty acid is linked to [Fatty acid transporters]
14. KE327: Accumulation, Fatty acid -> KE459: Increase, Liver steatosis
15. KE459: Increase, Liver steatosis is linked to [Fatty acid beta-oxidation]
16. KE459: Increase, Liver steatosis is linked to [Lipid metabolism pathway]
17. KE459: Increase, Liver steatosis is linked to [Fatty acid transporters]
18. KE459: Increase, Liver steatosis is linked to [Fatty acid and lipoprotein transport in hepatocytes]
19. KE472: Down Regulation, CPT1A -> KE179: Decrease, Fatty acid beta-oxidation
20. KE179: Decrease, Fatty acid beta-oxidation is linked to [Fatty acid beta-oxidation]
21. KE179: Decrease, Fatty acid beta-oxidation -> KE327: Accumulation, Fatty acid
22. KE462: Up Regulation, SCD-1 -> KE454: Increased, Triglyceride formation
23. KE454: Increased, Triglyceride formation is linked to [Triacylglyceride synthesis]
24. KE454: Increased, Triglyceride formation -> KE459: Increase, Liver steatosis
25. KE54: Up Regulation, CD36 -> KE465: Increased, Fatty acid influx
26. KE465: Increased, Fatty acid influx is linked to [Fatty acid transporters]
27. KE465: Increased, Fatty acid influx -> KE454: Increased, Triglyceride formation
28. KE465: Increased, Fatty acid influx -> KE327: Accumulation, Fatty acid

Linked pathways: Triacylglyceride synthesis; Fatty acid beta-oxidation; Fatty acid and lipoprotein transport in hepatocytes; Fatty acid biosynthesis; Fatty acid transporters; Cholesterol metabolism with Bloch and Kandutsch- Russell pathways; Pregnane X receptor pathway; FOXA2 pathway; Lipid metabolism pathway
Notes on components:
- [Triacylglyceride synthesis]: molAOP Builder mapping: high confidence, causative connection; assessment relationship=causative, basis=known, specificity=specific, coverage=complete; approved 2026-07-29T16:50:59.732885
- [Fatty acid beta-oxidation]: molAOP Builder mapping: high confidence, causative connection; assessment relationship=causative, basis=known, specificity=specific, coverage=complete; approved 2026-07-29T16:51:24.931999
- [Fatty acid and lipoprotein transport in hepatocytes]: molAOP Builder mapping: medium confidence, causative connection; assessment relationship=causative, basis=likely, specificity=includes, coverage=keysteps; approved 2026-07-29T16:50:50.246329
- [Fatty acid biosynthesis]: molAOP Builder mapping: medium confidence, causative connection; assessment relationship=causative, basis=possible, specificity=includes, coverage=minor; approved 2026-07-29T16:51:24.931128
- [Fatty acid transporters]: molAOP Builder mapping: high confidence, causative connection; assessment relationship=None, basis=None, specificity=None, coverage=None; approved 2026-04-12T21:39:43.862998
- [Fatty acid beta-oxidation]: molAOP Builder mapping: medium confidence, undefined connection; assessment relationship=None, basis=None, specificity=None, coverage=None; approved 2026-04-12T16:58:52.473186
- [Cholesterol metabolism with Bloch and Kandutsch- Russell pathways]: molAOP Builder mapping: medium confidence, other connection; assessment relationship=None, basis=None, specificity=None, coverage=None; approved 2026-05-10T11:13:32.167453
- [Fatty acid transporters]: molAOP Builder mapping: medium confidence, causative connection; assessment relationship=causative, basis=likely, specificity=includes, coverage=keysteps; approved 2026-07-29T16:51:24.931048
- [Pregnane X receptor pathway]: molAOP Builder mapping: high confidence, causative connection; assessment relationship=causative, basis=known, specificity=specific, coverage=complete; approved 2026-07-29T16:51:24.931490
- [Fatty acid transporters]: molAOP Builder mapping: medium confidence, undefined connection; assessment relationship=None, basis=None, specificity=None, coverage=None; approved 2026-04-12T16:58:33.573911
- [Fatty acid beta-oxidation]: molAOP Builder mapping: high confidence, causative connection; assessment relationship=causative, basis=known, specificity=includes, coverage=keysteps; approved 2026-07-29T16:51:24.931201
- [FOXA2 pathway]: molAOP Builder mapping: high confidence, responsive connection; assessment relationship=None, basis=None, specificity=None, coverage=None; approved 2026-05-10T11:13:37.747859
- [Lipid metabolism pathway]: molAOP Builder mapping: high confidence, other connection; assessment relationship=None, basis=None, specificity=None, coverage=None; approved 2026-04-12T16:58:26.778742
References:
- Martens M et al. (2022) Providing Adverse Outcome Pathways from the AOP-Wiki in a Semantic Web Format to Increase Usability and Accessibility of the Content Appl In Vitro Toxicol. PMID 35388368
- Martens M et al. (2018) Introducing WikiPathways as a Data-Source to Support Adverse Outcome Pathways for Regulatory Risk Assessment of Chemicals and Nanomaterials Front Genet. PMID 30622555